Tnfrsf1b: innate immunity interactions
Curated in InnateDB. Organism: Mus musculus.

Pro-Grn physically associates with Tnfrsf1b (Tnfr2) (physical association). coimmunoprecipitation, epithelial cell, chondrocyte, PMID 24703938